Reaction: norspermidine (MNXM2217) + O2 (MNXM735438) + H2O (WATER) = propane-1,3-diamine (MNXM350) + H2O2 (MNXM732620) + 3-aminopropanal (MNXM736082)
Mass and charge balanced.

The same reaction in each source database:
- SABIO-RK: H2O + O2 + Bis(3-aminopropyl)amine = H2O2 + 3-Aminopropanal + 1,3-Diaminopropane

Names: spermine oxidase
EC numbers: 1.5.3.16 (spermine oxidase)
Source identifiers: SABIO-RK 10492
MetaNetX MNXR129767
